Piperazine
Homo sapiens, Comparative Toxicogenomics Database, MeSH D000077489

Piperazine results in increased expression of protein:
- CXCL8, ICAM1, IL1B (PMID 38360295)

Piperazine analog results in decreased expression of protein:
- BCL2, TH (PMID 28874085)

Piperazine analog results in increased activity of protein:
- CAT, SOD1 (PMID 28874085)

Piperazine analog results in increased expression of protein:
- BAX (PMID 28874085)

Piperazine analog results in increased cleavage of protein:
- CASP3 (PMID 28874085)

Piperazine analog results in decreased expression of mRNA:
- IL2 (PMID 11859000)

Piperazine results in decreased expression of protein:
- MUC1 (PMID 38360295)

Effects on cell and tissue processes:
- Piperazine analog results in increased apoptotic process, in Brain, Cell Line, Tumor (PMID 28874085)
- Piperazine analog results in increased cell death, in Brain, Cell Line, Tumor (PMID 28874085)
- Piperazine analog results in increased membrane lipid catabolic process, in Brain, Cell Line, Tumor (PMID 28874085)
- Piperazine analog results in increased reactive oxygen species biosynthetic process, in Brain, Cell Line, Tumor (PMID 28874085)
